Reaction: S-adenosyl-L-methionine:norephedrine N-methyltransferase
KEGG reaction R08467

Equation
(-)-Norephedrine + S-Adenosyl-L-methionine <=> Ephedrine + S-Adenosyl-L-homocysteine

Compounds
S-Adenosyl-L-methionine (C00019, C15H22N6O5S)
S-Adenosyl-L-homocysteine (C00021, C14H20N6O5S)
Ephedrine (C01575, C10H15NO)
(-)-Norephedrine (C16719, C9H13NO)

Substrate-product pairs
S-Adenosyl-L-methionine / S-Adenosyl-L-homocysteine (RC00003)
Ephedrine / (-)-Norephedrine (RC00190)

Pathways
Biosynthesis of various alkaloids (map00996)
Metabolic pathways (map01100)
Biosynthesis of secondary metabolites (map01110)

Enzymes
(EC 2.1.1.-)
